Reaction catalysed:
- tRNA(Asx) + L-aspartate + ATP = L-aspartyl-tRNA(Asx) + AMP + diphosphate
Rhea reactions: tRNA(Asx) + L-aspartate + ATP = L-aspartyl-tRNA(Asx) + AMP + diphosphate (RHEA:18349)
Cofactors recorded on its proteins: Mg(2+) (26)

Swiss-Prot proteins (437 in 436 organisms):
- Acaryochloris marina (strain MBIC 11017): aspS (B0CF01)
- Acidiphilium cryptum (strain JF-5): aspS (A5G126)
- Acidithiobacillus ferrooxidans (strain ATCC 23270 / DSM 14882 / CIP 104768 / NCIMB 8455) (Ferrobacillus ferrooxidans (strain ATCC 23270)): aspS (B7J3F7)
- Acidithiobacillus ferrooxidans (strain ATCC 53993 / BNL-5-31) (Leptospirillum ferrooxidans (ATCC 53993)): aspS (B5EJL3)
- Acidobacterium capsulatum (strain ATCC 51196 / DSM 11244 / BCRC 80197 / JCM 7670 / NBRC 15755 / NCIMB 13165 / 161): aspS (C1FAE8)
- Acidothermus cellulolyticus (strain ATCC 43068 / DSM 8971 / 11B): aspS (A0LUJ6)
- Acidovorax ebreus (strain TPSY) (Diaphorobacter sp. (strain TPSY)): aspS (B9ME28)
- Acidovorax sp. (strain JS42): aspS (A1W4E1)
- Acinetobacter baumannii (strain AB0057): aspS (B7I8M5)
- Acinetobacter baumannii (strain AB307-0294): aspS (B7GWN1)
- Acinetobacter baumannii (strain ACICU): aspS (B2HYL7)
- Acinetobacter baumannii (strain ATCC 17978 / DSM 105126 / CIP 53.77 / LMG 1025 / NCDC KC755 / 5377): aspS (A3M8Q6)
- Acinetobacter baumannii (strain AYE): aspS (B0V550)
- Acinetobacter baumannii (strain SDF): aspS (B0VRC7)
- Acinetobacter baylyi (strain ATCC 33305 / BD413 / ADP1): aspS (Q6FEH6)
- Aeropyrum pernix (strain ATCC 700893 / DSM 11879 / JCM 9820 / NBRC 100138 / K1): aspS (Q9Y9U7)
- Afipia carboxidovorans (strain ATCC 49405 / DSM 1227 / KCTC 32145 / OM5) (Oligotropha carboxidovorans): aspS (B6JGJ7)
- Agrobacterium fabrum (strain C58 / ATCC 33970) (Agrobacterium tumefaciens (strain C58)): aspS (Q8UG87)
- Albidiferax ferrireducens (strain ATCC BAA-621 / DSM 15236 / T118) (Rhodoferax ferrireducens): aspS (Q21YX2)
- Alcanivorax borkumensis (strain ATCC 700651 / DSM 11573 / NCIMB 13689 / SK2): aspS (Q0VRK1)
- Aliarcobacter butzleri (strain RM4018) (Arcobacter butzleri): aspS (A8ESW7)
- Alkalilimnicola ehrlichii (strain ATCC BAA-1101 / DSM 17681 / MLHE-1): aspS (Q0A582)
- Anaeromyxobacter dehalogenans (strain 2CP-C): aspS (Q2IKX7)
- Anaeromyxobacter dehalogenans (strain ATCC BAA-258 / DSM 21875 / 2CP-1): aspS (B8JH60)
- Anaeromyxobacter sp. (strain K): aspS (B4UIE3)
- Anaplasma marginale (strain Florida): aspS (B9KHS0)
- Anaplasma phagocytophilum (strain HZ): aspS (Q2GLD8)
- Anoxybacillus flavithermus (strain DSM 21510 / WK1): aspS (B7GFR1)
- Aquifex aeolicus (strain VF5): aspS (O67589)
- Archaeoglobus fulgidus (strain ATCC 49558 / DSM 4304 / JCM 9628 / NBRC 100126 / VC-16): aspS (O29342)
- Aromatoleum aromaticum (strain DSM 19018 / LMG 30748 / EbN1) (Azoarcus sp. (strain EbN1)): aspS (Q5P280)
- Arthrobacter sp. (strain FB24): aspS (A0JXA1)
- Azoarcus olearius: aspS (A1KAJ9)
- Azorhizobium caulinodans (strain ATCC 43989 / DSM 5975 / JCM 20966 / LMG 6465 / NBRC 14845 / NCIMB 13405 / ORS 571): aspS (A8IFX1)
- Azotobacter vinelandii (strain DJ / ATCC BAA-1303): aspS (C1DRG2)
- Bacillus anthracis: aspS (Q81LI7)
- Bacillus anthracis (strain A0248): aspS (C3P990)
- Bacillus anthracis (strain CDC 684 / NRRL 3495): aspS (C3L608)
- Bacillus cereus (strain 03BB102): aspS (C1ESU7)
- Bacillus cereus (strain AH187): aspS (B7HQG0)
- Bacillus cereus (strain AH820): aspS (B7JPY8)
- Bacillus cereus (strain ATCC 10987 / NRS 248): aspS (Q730D1)
- Bacillus cereus (strain ATCC 14579 / DSM 31 / CCUG 7414 / JCM 2152 / NBRC 15305 / NCIMB 9373 / NCTC 2599 / NRRL B-3711): aspS (Q817X8)
- Bacillus cereus (strain B4264): aspS (B7HE37)
- Bacillus cereus (strain G9842): aspS (B7IIR4)
- Bacillus cereus (strain Q1): aspS (B9IYX5)
- Bacillus cereus (strain ZK / E33L): aspS (Q634E3)
- Bacillus cytotoxicus (strain DSM 22905 / CIP 110041 / 391-98 / NVH 391-98): aspS (A7GT84)
- Bacillus mycoides (strain KBAB4) (Bacillus weihenstephanensis): aspS (A9VIM8)
- Bacillus subtilis (strain 168): aspS (O32038)
- Bacillus thuringiensis (strain Al Hakam): aspS (A0RJ11)
- Bacillus thuringiensis subsp. konkukian (strain 97-27): aspS (Q6HDC3)
- Bacillus velezensis (strain DSM 23117 / BGSC 10A6 / LMG 26770 / FZB42) (Bacillus amyloliquefaciens subsp. plantarum): aspS (A7Z750)
- Bartonella bacilliformis (strain ATCC 35685 / KC583 / Herrer 020/F12,63): aspS (A1UT52)
- Bartonella henselae (strain ATCC 49882 / DSM 28221 / CCUG 30454 / Houston 1) (Rochalimaea henselae): aspS (Q6G330)
- Bartonella quintana (strain Toulouse) (Rochalimaea quintana): aspS (Q6FZI4)
- Bartonella tribocorum (strain DSM 28219 / CCUG 45778 / CIP 105476 / IBS 506): aspS (A9IVI2)
- Bdellovibrio bacteriovorus (strain ATCC 15356 / DSM 50701 / NCIMB 9529 / HD100): aspS (Q6MI59)
- Beijerinckia indica subsp. indica (strain ATCC 9039 / DSM 1715 / NCIMB 8712): aspS (B2IKA4)
- Beutenbergia cavernae (strain ATCC BAA-8 / DSM 12333 / CCUG 43141 / JCM 11478 / NBRC 16432 / NCIMB 13614 / HKI 0122): aspS (C5C5S1)
- Bifidobacterium longum (strain DJO10A): aspS (B3DPM0)
- Bifidobacterium longum (strain NCC 2705): aspS (Q8G863)
- Bifidobacterium longum subsp. infantis (strain ATCC 15697 / DSM 20088 / JCM 1222 / NCTC 11817 / S12): aspS (B7GPT0)
- Bordetella avium (strain 197N): aspS (Q2L1K6)
- Bordetella bronchiseptica (strain ATCC BAA-588 / NCTC 13252 / RB50) (Alcaligenes bronchisepticus): aspS (Q7WR42)
- Bordetella parapertussis (strain 12822 / ATCC BAA-587 / NCTC 13253): aspS (Q7W275)
- Bordetella pertussis (strain Tohama I / ATCC BAA-589 / NCTC 13251): aspS (Q7W001)
- Bordetella petrii (strain ATCC BAA-461 / DSM 12804 / CCUG 43448 / CIP 107267 / Se-1111R): aspS (A9IHE2)
- Borrelia duttonii (strain Ly): aspS (B5RM04)
- Borrelia garinii subsp. bavariensis (strain ATCC BAA-2496 / DSM 23469 / PBi) (Borreliella bavariensis): aspS (Q661H4)
- Borrelia hermsii (strain HS1 / DAH): aspS (B2S0F0)
- Borrelia recurrentis (strain A1): aspS (B5RRQ0)
- Borrelia turicatae (strain 91E135): aspS (A1QZN3)
- Borreliella afzelii (strain PKo) (Borrelia afzelii): aspS (Q0SN63)
- Borreliella burgdorferi (strain ATCC 35210 / DSM 4680 / CIP 102532 / B31) (Borrelia burgdorferi): aspS (O51402)
- Borreliella burgdorferi (strain ZS7) (Borrelia burgdorferi): aspS (B7J213)
- Brachyspira hyodysenteriae (strain ATCC 49526 / WA1): aspS (C0R2C9)
- Bradyrhizobium diazoefficiens (strain JCM 10833 / BCRC 13528 / IAM 13628 / NBRC 14792 / USDA 110): aspS (Q89MP9)
- Bradyrhizobium sp. (strain BTAi1 / ATCC BAA-1182): aspS (A5EIE6)
- Bradyrhizobium sp. (strain ORS 278): aspS (A4YTC4)
- Brucella abortus (strain 2308): aspS (Q2YNA7)
- Brucella abortus (strain S19): aspS (B2S501)
- Brucella abortus biovar 1 (strain 9-941): aspS (Q57DZ8)
- Brucella anthropi (strain ATCC 49188 / DSM 6882 / CCUG 24695 / JCM 21032 / LMG 3331 / NBRC 15819 / NCTC 12168 / Alc 37) (Ochrobactrum anthropi): aspS (A6X200)
- Brucella canis (strain ATCC 23365 / NCTC 10854 / RM-666): aspS (A9MAD3)
- Brucella melitensis biotype 1 (strain ATCC 23456 / CCUG 17765 / NCTC 10094 / 16M): aspS (P67012)
- Brucella melitensis biotype 2 (strain ATCC 23457): aspS (C0RI89)
- Brucella ovis (strain ATCC 25840 / 63/290 / NCTC 10512): aspS (A5VPT5)
- Brucella suis (strain ATCC 23445 / NCTC 10510): aspS (B0CL77)
- Brucella suis biovar 1 (strain 1330): aspS (P67013)
- Burkholderia ambifaria (strain ATCC BAA-244 / DSM 16087 / CCUG 44356 / LMG 19182 / AMMD) (Burkholderia cepacia (strain AMMD)): aspS (Q0BBZ1)
- Burkholderia ambifaria (strain MC40-6): aspS (B1YWF2)
- Burkholderia cenocepacia (strain ATCC BAA-245 / DSM 16553 / LMG 16656 / NCTC 13227 / J2315 / CF5610) (Burkholderia cepacia (strain J2315)): aspS (B4EBD1)
- Burkholderia cenocepacia (strain HI2424): aspS (A0KAE8)
- Burkholderia lata (strain ATCC 17760 / DSM 23089 / LMG 22485 / NCIMB 9086 / R18194 / 383): aspS (Q39D20)
- Burkholderia mallei (strain ATCC 23344): aspS (Q62MP0)
- Burkholderia mallei (strain NCTC 10229): aspS (A2S8L9)
- Burkholderia mallei (strain NCTC 10247): aspS (A3MNU6)
- Burkholderia mallei (strain SAVP1): aspS (A1V745)
- Burkholderia multivorans (strain ATCC 17616 / 249): aspS (A9AFC7)
- Burkholderia orbicola (strain AU 1054): aspS (Q1BTP1)
- Burkholderia orbicola (strain MC0-3): aspS (B1JYI9)
- Burkholderia pseudomallei (strain 1106a): aspS (A3NRK2)
- Burkholderia pseudomallei (strain 1710b): aspS (Q3JVY8)
- Burkholderia pseudomallei (strain 668): aspS (A3N5V6)
- Burkholderia pseudomallei (strain K96243): aspS (Q63X93)
- Burkholderia thailandensis (strain ATCC 700388 / DSM 13276 / CCUG 48851 / CIP 106301 / E264): aspS (Q2T132)
- Burkholderia vietnamiensis (strain G4 / LMG 22486) (Burkholderia cepacia (strain R1808)): aspS (A4JHR9)
- Caldanaerobacter subterraneus subsp. tengcongensis (strain DSM 15242 / JCM 11007 / NBRC 100824 / MB4) (Thermoanaerobacter tengcongensis): aspS (Q8RAI7)
- Campylobacter concisus (strain 13826): aspS (A7ZEH3)
- Campylobacter fetus subsp. fetus (strain 82-40): aspS (A0RQ71)
- Campylobacter hominis (strain ATCC BAA-381 / DSM 21671 / CCUG 45161 / LMG 19568 / NCTC 13146 / CH001A): aspS (A7I058)
- Campylobacter jejuni (strain RM1221): aspS (Q5HVD1)
- Campylobacter jejuni subsp. doylei (strain ATCC BAA-1458 / RM4099 / 269.97): aspS (A7H4H2)
- Campylobacter jejuni subsp. jejuni serotype O:2 (strain ATCC 700819 / NCTC 11168): aspS (Q9PHM7)
- Campylobacter jejuni subsp. jejuni serotype O:23/36 (strain 81-176): aspS (A1VZ00)
- Campylobacter jejuni subsp. jejuni serotype O:6 (strain 81116 / NCTC 11828): aspS (A8FL61)
- Carboxydothermus hydrogenoformans (strain ATCC BAA-161 / DSM 6008 / Z-2901): aspS (Q3AA17)
- Caulobacter sp. (strain K31): aspS (B0SWQ6)
- Caulobacter vibrioides (strain ATCC 19089 / CIP 103742 / CB 15) (Caulobacter crescentus): aspS (Q9A734)
- Cellvibrio japonicus (strain Ueda107) (Pseudomonas fluorescens subsp. cellulosa): aspS (B3PB55)
- Cereibacter sphaeroides (strain ATCC 17023 / DSM 158 / JCM 6121 / CCUG 31486 / LMG 2827 / NBRC 12203 / NCIMB 8253 / ATH 2.4.1.) (Rhodobacter sphaeroides): aspS (Q3IZP1)
- Cereibacter sphaeroides (strain ATCC 17025 / ATH 2.4.3) (Rhodobacter sphaeroides): aspS (A4WPF7)
- Cereibacter sphaeroides (strain ATCC 17029 / ATH 2.4.9) (Rhodobacter sphaeroides): aspS (A3PMK8)
- Cereibacter sphaeroides (strain KD131 / KCTC 12085) (Rhodobacter sphaeroides): aspS (B9KME7)
- Chelativorans sp. (strain BNC1): aspS (Q11JA7)
- Chlamydia abortus (strain DSM 27085 / S26/3) (Chlamydophila abortus): aspS (Q5L734)
- Chlamydia caviae (strain ATCC VR-813 / DSM 19441 / 03DC25 / GPIC) (Chlamydophila caviae): aspS (Q46175)
- Chlamydia muridarum (strain MoPn / Nigg): aspS (Q9PJK0)
- Chlamydia pneumoniae (Chlamydophila pneumoniae): aspS (Q9Z7P2)
- Chlamydia trachomatis serovar A (strain ATCC VR-571B / DSM 19440 / HAR-13): aspS (Q3KLF5)
- Chlamydia trachomatis serovar D (strain ATCC VR-885 / DSM 19411 / UW-3/Cx): aspS (O84546)
- Chlamydia trachomatis serovar L2 (strain ATCC VR-902B / DSM 19102 / 434/Bu): aspS (B0B8B6)
- Chlamydia trachomatis serovar L2b (strain UCH-1/proctitis): aspS (B0B9Z5)
- Chlorobaculum parvum (strain DSM 263 / NCIMB 8327) (Chlorobium vibrioforme subsp. thiosulfatophilum): aspS (B3QP90)
- Chlorobaculum tepidum (strain ATCC 49652 / DSM 12025 / NBRC 103806 / TLS) (Chlorobium tepidum): aspS (Q8KCT7)
- Chlorobium chlorochromatii (strain CaD3): aspS (Q3AS30)
- Chlorobium limicola (strain DSM 245 / NBRC 103803 / 6330): aspS (B3EDE5)
- Chlorobium luteolum (strain DSM 273 / BCRC 81028 / 2530) (Pelodictyon luteolum): aspS (Q3B3A1)
- Chlorobium phaeobacteroides (strain BS1): aspS (B3EQ26)
- Chlorobium phaeobacteroides (strain DSM 266 / SMG 266 / 2430): aspS (A1BGZ4)
- Chlorobium phaeovibrioides (strain DSM 265 / 1930) (Prosthecochloris vibrioformis (strain DSM 265)): aspS (A4SF07)
- Chloroflexus aggregans (strain MD-66 / DSM 9485): aspS (B8G6W9)
- Chloroflexus aurantiacus (strain ATCC 29364 / DSM 637 / Y-400-fl): aspS (B9LJ78)
- Chloroflexus aurantiacus (strain ATCC 29366 / DSM 635 / J-10-fl): aspS (A9WGJ7)
- Chromobacterium violaceum (strain ATCC 12472 / DSM 30191 / JCM 1249 / CCUG 213 / NBRC 12614 / NCIMB 9131 / NCTC 9757 / MK): aspS (Q7NRP0)
- Chromohalobacter israelensis (strain ATCC BAA-138 / DSM 3043 / CIP 106854 / NCIMB 13768 / 1H11) (Chromohalobacter salexigens): aspS (Q1QWG2)
- Citrifermentans bemidjiense (strain ATCC BAA-1014 / DSM 16622 / JCM 12645 / Bem) (Geobacter bemidjiensis): aspS (B5EIV1)
- Colwellia psychrerythraea (strain 34H / ATCC BAA-681) (Vibrio psychroerythus): aspS (Q483C7)
- Corynebacterium aurimucosum (strain ATCC 700975 / DSM 44827 / CIP 107346 / CN-1) (Corynebacterium nigricans): aspS (C3PGN5)
- Corynebacterium diphtheriae (strain ATCC 700971 / NCTC 13129 / Biotype gravis): aspS (Q6NGZ4)
- Corynebacterium efficiens (strain DSM 44549 / YS-314 / AJ 12310 / JCM 11189 / NBRC 100395): aspS (Q8FT19)
- Corynebacterium glutamicum (strain ATCC 13032 / DSM 20300 / JCM 1318 / BCRC 11384 / CCUG 27702 / LMG 3730 / NBRC 12168 / NCIMB 10025 / NRRL B-2784 / 534): aspS (Q8NQ19)
- Corynebacterium glutamicum (strain R): aspS (A4QEL0)
- Corynebacterium jeikeium (strain K411): aspS (Q4JVF2)
- Corynebacterium kroppenstedtii (strain DSM 44385 / JCM 11950 / CIP 105744 / CCUG 35717): aspS (C4LIW2)
- Corynebacterium urealyticum (strain ATCC 43042 / DSM 7109): aspS (B1VDL1)
- Coxiella burnetii (strain Dugway 5J108-111): aspS (A9KF44)
- Coxiella burnetii (strain RSA 331 / Henzerling II): aspS (A9N999)
- Coxiella burnetii (strain RSA 493 / Nine Mile phase I): aspS (Q83BE5)
- Crocosphaera subtropica (strain ATCC 51142 / BH68) (Cyanothece sp. (strain ATCC 51142)): aspS (B1WRQ9)
- Cupriavidus metallidurans (strain ATCC 43123 / DSM 2839 / NBRC 102507 / CH34) (Ralstonia metallidurans): aspS (Q1LRG2)
- Cupriavidus necator (strain ATCC 17699 / DSM 428 / KCTC 22496 / NCIMB 10442 / H16 / Stanier 337) (Ralstonia eutropha): aspS (Q0KEG8)
- Cupriavidus pinatubonensis (strain JMP 134 / LMG 1197) (Cupriavidus necator (strain JMP 134)): aspS (Q475W2)
- Cupriavidus taiwanensis (strain DSM 17343 / BCRC 17206 / CCUG 44338 / CIP 107171 / LMG 19424 / R1) (Ralstonia taiwanensis (strain LMG 19424)): aspS (B2AH15)
- Cutibacterium acnes (strain DSM 16379 / KPA171202) (Propionibacterium acnes): aspS (Q6A8J1)
- Cyanothece sp. (strain PCC 7425 / ATCC 29141): aspS (B8HXQ8)
- Dechloromonas aromatica (strain RCB): aspS (Q47IE0)
- Dehalococcoides mccartyi (strain ATCC BAA-2100 / JCM 16839 / KCTC 5957 / BAV1): aspS (A5FRE3)
- Dehalococcoides mccartyi (strain ATCC BAA-2266 / KCTC 15142 / 195) (Dehalococcoides ethenogenes (strain 195)): aspS (Q3Z8K0)
- Dehalococcoides mccartyi (strain CBDB1): aspS (Q3ZX84)
- Deinococcus radiodurans (strain ATCC 13939 / DSM 20539 / JCM 16871 / CCUG 27074 / LMG 4051 / NBRC 15346 / NCIMB 9279 / VKM B-1422 / R1): aspS2 (Q9RVH4)
- Delftia acidovorans (strain DSM 14801 / SPH-1): aspS (A9BP37)
- Desulfatibacillum aliphaticivorans: aspS (B8FKS6)
- Desulforamulus reducens (strain ATCC BAA-1160 / DSM 100696 / MI-1) (Desulfotomaculum reducens): aspS (A4J2J2)
- Desulforapulum autotrophicum (strain ATCC 43914 / DSM 3382 / VKM B-1955 / HRM2) (Desulfobacterium autotrophicum): aspS (C0QFI1)
- Desulfosudis oleivorans (strain DSM 6200 / JCM 39069 / Hxd3) (Desulfococcus oleovorans): aspS (A8ZUR7)
- Desulfotalea psychrophila (strain LSv54 / DSM 12343): aspS (Q6AQS4)
- Dictyoglomus thermophilum (strain ATCC 35947 / DSM 3960 / H-6-12): aspS (B5YDT0)
- Dictyoglomus turgidum (strain DSM 6724 / Z-1310): aspS (B8E1C0)
- Dinoroseobacter shibae (strain DSM 16493 / NCIMB 14021 / DFL 12): aspS (A8LI32)
- Ectopseudomonas mendocina (strain ymp) (Pseudomonas mendocina): aspS (A4XRR7)
- Ehrlichia canis (strain Jake): aspS (Q3YRF1)
- Ehrlichia chaffeensis (strain ATCC CRL-10679 / Arkansas): aspS (Q2GHC9)
- Ehrlichia ruminantium (strain Gardel): aspS (Q5FG09)
- Ehrlichia ruminantium (strain Welgevonden): aspS (Q5HAL5)
- Elusimicrobium minutum (strain Pei191): aspS (B2KBB9)
- Endomicrobium trichonymphae: aspS (B1GZY6)
- Erythrobacter litoralis (strain HTCC2594): aspS (Q2NBQ6)
- Francisella philomiragia subsp. philomiragia (strain ATCC 25017 / CCUG 19701 / FSC 153 / O#319-036): aspS (B0TW08)
- Francisella tularensis subsp. holarctica (strain FTNF002-00 / FTA): aspS (A7N949)
- Francisella tularensis subsp. holarctica (strain LVS): aspS (Q2A622)
- Francisella tularensis subsp. holarctica (strain OSU18): aspS (Q0BPA2)
- Francisella tularensis subsp. tularensis (strain SCHU S4 / Schu 4): aspS (Q5NIQ4)
- Francisella tularensis subsp. tularensis (strain WY96-3418): aspS (A4J0C7)
- Geobacillus sp. (strain WCH70): aspS (C5D509)
- Geobacter metallireducens (strain ATCC 53774 / DSM 7210 / GS-15): aspS (Q39VY3)
- Geobacter sp. (strain M21): aspS (C6E3W7)
- Geobacter sulfurreducens (strain ATCC 51573 / DSM 12127 / PCA): aspS (Q74D56)
- Geotalea daltonii (strain DSM 22248 / JCM 15807 / FRC-32) (Geobacter daltonii): aspS (B9M1C9)
- Geotalea uraniireducens (strain Rf4) (Geobacter uraniireducens): aspS (A5G3L5)
- Gillisella ampelina (strain ATCC BAA-846 / DSM 112012 / S4) (Agrobacterium vitis): aspS (B9JV61)
- Gloeobacter violaceus (strain ATCC 29082 / PCC 7421): aspS (Q7NJA4)
- Gloeothece citriformis (strain PCC 7424) (Cyanothece sp. (strain PCC 7424)): aspS (B7KB89)
- Gluconobacter oxydans (strain 621H) (Gluconobacter suboxydans): aspS (Q5FQ60)
- Hahella chejuensis (strain KCTC 2396): aspS (Q2SCK8)
- Haloarcula marismortui (strain ATCC 43049 / DSM 3752 / JCM 8966 / VKM B-1809) (Halobacterium marismortui): aspS (Q5V1N2)
- Halobacterium salinarum (strain ATCC 700922 / JCM 11081 / NRC-1) (Halobacterium halobium): aspS (O07683)
- Haloferax volcanii (Halobacterium volcanii): aspS (O24822)
- Haloquadratum walsbyi (strain DSM 16790 / HBSQ001): aspS (Q18KP5)
- Halothermothrix orenii (strain H 168 / OCM 544 / DSM 9562): aspS (B8CXE5)
- Helicobacter acinonychis (strain Sheeba): aspS (Q17XK9)
- Helicobacter hepaticus (strain ATCC 51449 / 3B1): aspS (Q7VF76)
- Helicobacter pylori (strain ATCC 700392 / 26695) (Campylobacter pylori): aspS (P56459)
- Helicobacter pylori (strain DSM 105292 / G27): aspS (B5Z6Y8)
- Helicobacter pylori (strain HPAG1): aspS (Q1CTQ7)
- Helicobacter pylori (strain J99 / ATCC 700824) (Campylobacter pylori J99): aspS (Q9ZLL9)
- Helicobacter pylori (strain P12): aspS (B6JLK1)
- Helicobacter pylori (strain Shi470): aspS (B2UTL0)
- Heliobacterium modesticaldum (strain ATCC 51547 / Ice1): aspS (B0TF89)
- Herminiimonas arsenicoxydans: aspS (A4G8X1)
- Herpetosiphon aurantiacus (strain ATCC 23779 / DSM 785 / 114-95): aspS (A9B392)
- Hydrogenobaculum sp. (strain Y04AAS1): aspS (B4U7P3)
- Hydrogenovibrio crunogenus (strain DSM 25203 / XCL-2) (Thiomicrospira crunogena): aspS (Q31H87)
- Hyphomonas neptunium (strain ATCC 15444): aspS (Q0BZZ1)
- Jannaschia sp. (strain CCS1): aspS (Q28MH9)
- Kineococcus radiotolerans (strain ATCC BAA-149 / DSM 14245 / SRS30216): aspS (A6WCG5)
- Lachnoclostridium phytofermentans (strain ATCC 700394 / DSM 18823 / ISDg) (Clostridium phytofermentans): aspS (A9KIA6)
- Laribacter hongkongensis (strain HLHK9): aspS (C1DB91)
- Legionella pneumophila (strain Corby): aspS (A5IBW8)
- Legionella pneumophila (strain Lens): aspS (Q5WWA3)
- Legionella pneumophila (strain Paris): aspS (Q5X586)
- Legionella pneumophila subsp. pneumophila (strain Philadelphia 1 / ATCC 33152 / DSM 7513): aspS (Q5ZVG2)
- Leptothrix cholodnii (strain ATCC 51168 / LMG 8142 / SP-6) (Leptothrix discophora (strain SP-6)): aspS (B1XWR8)
- Magnetococcus marinus (strain ATCC BAA-1437 / JCM 17883 / MC-1): aspS (A0L667)
- Maricaulis maris (strain MCS10) (Caulobacter maris): aspS (Q0AQ87)
- Marinobacter nauticus (strain ATCC 700491 / DSM 11845 / VT8) (Marinobacter aquaeolei): aspS (A1U1C2)
- Marinomonas sp. (strain MWYL1): aspS (A6VXD0)
- Mesorhizobium japonicum (strain LMG 29417 / CECT 9101 / MAFF 303099) (Mesorhizobium loti (strain MAFF 303099)): aspS (Q983E9)
- Methanocaldococcus jannaschii (strain ATCC 43067 / DSM 2661 / JAL-1 / JCM 10045 / NBRC 100440) (Methanococcus jannaschii): aspS (Q58950)
- Methanococcoides burtonii (strain DSM 6242 / NBRC 107633 / OCM 468 / ACE-M): aspS (Q12XU7)
- Methanococcus aeolicus (strain ATCC BAA-1280 / DSM 17508 / OCM 812 / Nankai-3): aspS (A6USZ9)
- Methanococcus maripaludis (strain C5 / ATCC BAA-1333): aspS (A4G0V5)
- Methanococcus maripaludis (strain C6 / ATCC BAA-1332): aspS (A9A945)
- Methanococcus maripaludis (strain C7 / ATCC BAA-1331): aspS (A6VHK5)
- Methanococcus maripaludis (strain DSM 14266 / JCM 13030 / NBRC 101832 / S2 / LL): aspS (Q6LWU0)
- Methanococcus vannielii (strain ATCC 35089 / DSM 1224 / JCM 13029 / OCM 148 / SB): aspS (A6UQQ8)
- Methanocorpusculum labreanum (strain ATCC 43576 / DSM 4855 / Z): aspS (A2SPG1)
- Methanoculleus marisnigri (strain ATCC 35101 / DSM 1498 / JR1): aspS (A3CXH4)
- Methanopyrus kandleri (strain AV19 / DSM 6324 / JCM 9639 / NBRC 100938): aspS (Q8TXG4)
- Methanosarcina acetivorans (strain ATCC 35395 / DSM 2834 / JCM 12185 / C2A): aspS (Q8TQ68)
- Methanosarcina barkeri (strain Fusaro / DSM 804): aspS (Q466Y5)
- Methanosarcina mazei (strain ATCC BAA-159 / DSM 3647 / Goe1 / Go1 / JCM 11833 / OCM 88) (Methanosarcina frisia): aspS (Q8Q0R2)
- Methanosphaera stadtmanae (strain ATCC 43021 / DSM 3091 / JCM 11832 / MCB-3): aspS (Q2NHT0)
- Methanospirillum hungatei JF-1 (strain ATCC 27890 / DSM 864 / NBRC 100397 / JF-1): aspS (Q2FRU5)
- Methanothermobacter thermautotrophicus (strain ATCC 29096 / DSM 1053 / JCM 10044 / NBRC 100330 / Delta H) (Methanobacterium thermoautotrophicum): aspS (O26328)
- Methylacidiphilum infernorum (isolate V4) (Methylokorus infernorum (strain V4)): aspS (B3DX01)
- Methylibium petroleiphilum (strain ATCC BAA-1232 / LMG 22953 / PM1): aspS (A2SEP2)
- Methylobacillus flagellatus (strain ATCC 51484 / DSM 6875 / VKM B-1610 / KT): aspS (Q1GYN8)
- Methylobacterium nodulans (strain LMG 21967 / CNCM I-2342 / ORS 2060): aspS (B8IUT2)
- Methylobacterium sp. (strain 4-46): aspS (B0UI66)
- Methylocella silvestris (strain DSM 15510 / CIP 108128 / LMG 27833 / NCIMB 13906 / BL2): aspS (B8EN55)
- Methylococcus capsulatus (strain ATCC 33009 / NCIMB 11132 / Bath): aspS (Q607I4)
- Methylorubrum extorquens (strain CM4 / NCIMB 13688) (Methylobacterium extorquens): aspS (B7KN33)
- Methylorubrum populi (strain ATCC BAA-705 / NCIMB 13946 / BJ001) (Methylobacterium populi): aspS (B1ZFX6)
- Micrococcus luteus (strain ATCC 4698 / DSM 20030 / JCM 1464 / CCM 169 / CCUG 5858 / IAM 1056 / NBRC 3333 / NCIMB 9278 / NCTC 2665 / VKM Ac-2230) (Micrococcus lysodeikticus): aspS (C5CCH2)
- Microcystis aeruginosa (strain NIES-843 / IAM M-2473): aspS (B0JNW9)
- Moorella thermoacetica (strain ATCC 39073 / JCM 9320): aspS (Q2RHW1)
- Mycobacterium avium (strain 104): aspS (A0QI91)
- Mycobacterium bovis (strain ATCC BAA-935 / AF2122/97): aspS (Q7TYA6)
- Mycobacterium leprae (strain Br4923): aspS (B8ZUJ3)
- Mycobacterium leprae (strain TN): aspS (P36429)
- Mycobacterium sp. (strain JLS): aspS (A3PZ05)
- Mycobacterium sp. (strain KMS): aspS (A1UFE5)
- Mycobacterium tuberculosis (strain ATCC 25618 / H37Rv): aspS (P9WFW3)
- Mycobacterium tuberculosis (strain CDC 1551 / Oshkosh): aspS (P9WFW2)
- Mycobacteroides abscessus (strain ATCC 19977 / DSM 44196 / CCUG 20993 / CIP 104536 / JCM 13569 / NCTC 13031 / TMC 1543 / L948) (Mycobacterium abscessus): aspS (B1MCH3)
- Mycolicibacterium gilvum (strain PYR-GCK) (Mycobacterium gilvum (strain PYR-GCK)): aspS (A4TBU4)
- Mycolicibacterium paratuberculosis (strain ATCC BAA-968 / K-10) (Mycobacterium paratuberculosis): aspS (Q741M7)
- Mycolicibacterium smegmatis (strain ATCC 700084 / mc(2)155) (Mycobacterium smegmatis): aspS (A0QWN3)
- Natranaerobius thermophilus (strain ATCC BAA-1301 / DSM 18059 / JW/NM-WN-LF): aspS (B2A2G0)
- Natronomonas pharaonis (strain ATCC 35678 / DSM 2160 / CIP 103997 / JCM 8858 / NBRC 14720 / NCIMB 2260 / Gabara) (Halobacterium pharaonis): aspS (Q3IT59)
- Neisseria gonorrhoeae (strain NCCP11945): aspS (B4RPA1)
- Neisseria meningitidis serogroup A / serotype 4A (strain DSM 15465 / Z2491): aspS (Q9JT23)
- Neisseria meningitidis serogroup B (strain ATCC BAA-335 / MC58): aspS (Q9K0U5)
- Neisseria meningitidis serogroup C (strain 053442): aspS (A9M257)
- Neisseria meningitidis serogroup C / serotype 2a (strain ATCC 700532 / DSM 15464 / FAM18): aspS (A1KVG2)
- Nitratidesulfovibrio vulgaris (strain ATCC 29579 / DSM 644 / CCUG 34227 / NCIMB 8303 / VKM B-1760 / Hildenborough) (Desulfovibrio vulgaris): aspS (Q725Q7)
- Nitrobacter hamburgensis (strain DSM 10229 / NCIMB 13809 / X14): aspS (Q1QLI9)
- Nitrobacter winogradskyi (strain ATCC 25391 / DSM 10237 / CIP 104748 / NCIMB 11846 / Nb-255): aspS (Q3SS92)
- Nitrosococcus oceani (strain ATCC 19707 / BCRC 17464 / JCM 30415 / NCIMB 11848 / C-107): aspS (Q3JEB6)
- Nitrosomonas europaea (strain ATCC 19718 / CIP 103999 / KCTC 2705 / NBRC 14298): aspS (Q82SQ5)
- Nitrosomonas eutropha (strain DSM 101675 / C91 / Nm57): aspS (Q0AIE4)
- Nitrosospira multiformis (strain ATCC 25196 / NCIMB 11849 / C 71): aspS (Q2YBG1)
- Nocardia farcinica (strain IFM 10152): aspS (Q5YTJ4)
- Nocardioides sp. (strain ATCC BAA-499 / JS614): aspS (A1SJB8)
- Nostoc punctiforme (strain ATCC 29133 / PCC 73102): aspS (B2J116)
- Nostoc sp. (strain PCC 7120 / SAG 25.82 / UTEX 2576): aspS (Q8YUB6)
- Novosphingobium aromaticivorans (strain ATCC 700278 / DSM 12444 / CCUG 56034 / CIP 105152 / NBRC 16084 / F199): aspS (Q2G8P1)
- Oleidesulfovibrio alaskensis (strain ATCC BAA-1058 / DSM 17464 / G20) (Desulfovibrio alaskensis): aspS (Q317R3)
- Opitutus terrae (strain DSM 11246 / JCM 15787 / PB90-1): aspS (B1ZSW8)
- Orientia tsutsugamushi (strain Boryong) (Rickettsia tsutsugamushi): aspS (A5CC91)
- Orientia tsutsugamushi (strain Ikeda) (Rickettsia tsutsugamushi): aspS (B3CV53)
- Paraburkholderia phymatum (strain DSM 17167 / CIP 108236 / LMG 21445 / STM815) (Burkholderia phymatum): aspS (B2JCV5)
- Paraburkholderia phytofirmans (strain DSM 17436 / LMG 22146 / PsJN) (Burkholderia phytofirmans): aspS (B2SX42)
- Paraburkholderia xenovorans (strain LB400): aspS (Q145N3)
- Paracidovorax citrulli (strain AAC00-1) (Acidovorax citrulli): aspS (A1TT99)
- Paracoccus denitrificans (strain Pd 1222): aspS (A1B431)
- Paramagnetospirillum magneticum (strain ATCC 700264 / AMB-1) (Magnetospirillum magneticum): aspS (Q2W3D5)
- Parasynechococcus marenigrum (strain WH8102): aspS (Q7U3K6)
- Parvibaculum lavamentivorans (strain DS-1 / DSM 13023 / NCIMB 13966): aspS (A7HYC4)
- Pelagibacter ubique (strain HTCC1062): aspS (Q4FMP8)
- Pelodictyon phaeoclathratiforme (strain DSM 5477 / BU-1): aspS (B4SAH1)
- Pelotomaculum thermopropionicum (strain DSM 13744 / JCM 10971 / SI): aspS (A5D3E3)
- Persephonella marina (strain DSM 14350 / EX-H1): aspS (C0QT74)
- Phenylobacterium zucineum (strain HLK1): aspS (B4RCT1)
- Picosynechococcus sp. (strain ATCC 27264 / PCC 7002 / PR-6) (Agmenellum quadruplicatum): aspS (B1XNY9)
- Prochlorococcus marinus (strain AS9601): aspS (A2BTS0)
- Prochlorococcus marinus (strain MIT 9211): aspS (A9BDD8)
- Prochlorococcus marinus (strain MIT 9215): aspS (A8G7J3)
- Prochlorococcus marinus (strain MIT 9301): aspS (A3PFH7)
- Prochlorococcus marinus (strain MIT 9303): aspS (A2CDX5)
- Prochlorococcus marinus (strain MIT 9312): aspS (Q317V3)
- Prochlorococcus marinus (strain MIT 9313): aspS (Q7V3X1)
- Prochlorococcus marinus (strain MIT 9515): aspS (A2BZ75)
- Prochlorococcus marinus (strain NATL2A): aspS (Q46I98)
- Prochlorococcus marinus (strain SARG / CCMP1375 / SS120): aspS (Q7V9I1)
- Prochlorococcus marinus subsp. pastoris (strain CCMP1986 / NIES-2087 / MED4): aspS (Q7UZH8)
- Prosthecochloris aestuarii (strain DSM 271 / SK 413): aspS (B4S8V2)
- Protochlamydia amoebophila (strain UWE25): aspS (Q6ME91)
- Pseudarthrobacter chlorophenolicus (strain ATCC 700700 / DSM 12829 / CIP 107037 / JCM 12360 / KCTC 9906 / NCIMB 13794 / A6) (Arthrobacter chlorophenolicus): aspS (B8H9C7)
- Pseudoalteromonas atlantica (strain T6c / ATCC BAA-1087): aspS (Q15RN2)
- Pseudomonas aeruginosa (strain ATCC 15692 / DSM 22644 / CIP 104116 / JCM 14847 / LMG 12228 / 1C / PRS 101 / PAO1): aspS (Q51422)
- Pseudomonas aeruginosa (strain LESB58): aspS (B7UXW9)
- Pseudomonas aeruginosa (strain UCBPP-PA14): aspS (Q02IC5)
- Pseudomonas entomophila (strain DSM 28517 / CCUG 61470 / CECT 7985 / L48): aspS (Q1I6E5)
- Pseudomonas fluorescens (strain ATCC BAA-477 / NRRL B-23932 / Pf-5): aspS (Q4K7D5)
- Pseudomonas fluorescens (strain Pf0-1): aspS (Q3K7V6)
- Pseudomonas fluorescens (strain SBW25): aspS (C3JYT1)
- Pseudomonas putida (strain ATCC 47054 / DSM 6125 / CFBP 8728 / NCIMB 11950 / KT2440): aspS (Q88NJ4)
- Pseudomonas putida (strain ATCC 700007 / DSM 6899 / JCM 31910 / BCRC 17059 / LMG 24140 / F1): aspS (A5VZU3)
- Pseudomonas putida (strain GB-1): aspS (B0KTJ6)
- Pseudomonas putida (strain W619): aspS (B1JD74)
- Pseudomonas savastanoi pv. phaseolicola (strain 1448A / Race 6) (Pseudomonas syringae pv. phaseolicola (strain 1448A / Race 6)): aspS (Q48FC1)
- Pseudomonas syringae pv. syringae (strain B728a): aspS (Q4ZWL5)
- Pseudomonas syringae pv. tomato (strain ATCC BAA-871 / DC3000): aspS (Q87Y31)
- Psychrobacter arcticus (strain DSM 17307 / VKM B-2377 / 273-4): aspS (Q4FSF4)
- Psychrobacter cryohalolentis (strain ATCC BAA-1226 / DSM 17306 / VKM B-2378 / K5): aspS (Q1QBI9)
- Psychrobacter sp. (strain PRwf-1): aspS (A5WE50)
- Psychromonas ingrahamii (strain DSM 17664 / CCUG 51855 / 37): aspS (A1SST6)
- Ralstonia nicotianae (strain ATCC BAA-1114 / GMI1000) (Ralstonia solanacearum): aspS (Q8Y270)
- Rhizobium johnstonii (strain DSM 114642 / LMG 32736 / 3841) (Rhizobium leguminosarum bv. viciae): aspS (Q1MIW0)
- Rhizobium leguminosarum bv. trifolii (strain WSM2304): aspS (B5ZX21)
- Rhizobium meliloti (strain 1021) (Ensifer meliloti) (Sinorhizobium meliloti): aspS (Q92QV4)
- Rhizobium rhizogenes (strain K84 / ATCC BAA-868) (Agrobacterium radiobacter): aspS (B9JCV9)
- Rhodococcus erythropolis (strain PR4 / NBRC 100887): aspS (C0ZZA3)
- Rhodococcus jostii (strain RHA1): aspS (Q0S0P3)
- Rhodococcus opacus (strain B4): aspS (C1B4G8)
- Rhodopirellula baltica (strain DSM 10527 / NCIMB 13988 / SH1): aspS (Q7UFY6)
- Rhodopseudomonas palustris (strain ATCC BAA-98 / CGA009): aspS (Q6N5D6)
- Rhodopseudomonas palustris (strain BisA53): aspS (Q07LH5)
- Rhodopseudomonas palustris (strain BisB18): aspS (Q215P7)
- Rhodopseudomonas palustris (strain BisB5): aspS (Q135R5)
- Rhodopseudomonas palustris (strain HaA2): aspS (Q2IX59)
- Rhodopseudomonas palustris (strain TIE-1): aspS (B3Q9Q1)
- Rhodospirillum centenum (strain ATCC 51521 / SW): aspS (B6IN46)
- Rhodospirillum rubrum (strain ATCC 11170 / ATH 1.1.1 / DSM 467 / LMG 4362 / NCIMB 8255 / S1): aspS (Q2RSM3)
- Rickettsia africae (strain ESF-5): aspS (C3PMI3)
- Rickettsia akari (strain Hartford): aspS (A8GMB3)
- Rickettsia bellii (strain OSU 85-389): aspS (A8GXC5)
- Rickettsia bellii (strain RML369-C): aspS (Q1RJN4)
- Rickettsia canadensis (strain McKiel): aspS (A8EXL4)
- Rickettsia conorii (strain ATCC VR-613 / Malish 7): aspS (Q92J82)
- Rickettsia felis (strain ATCC VR-1525 / URRWXCal2) (Rickettsia azadi): aspS (Q4UKE2)
- Rickettsia prowazekii (strain Madrid E): aspS (Q9ZE17)
- Rickettsia typhi (strain ATCC VR-144 / Wilmington): aspS (Q68XM3)
- Rippkaea orientalis (strain PCC 8801 / RF-1) (Cyanothece sp. (strain PCC 8801)): aspS (B7JX16)
- Roseiflexus castenholzii (strain DSM 13941 / HLO8): aspS (A7NQH9)
- Roseiflexus sp. (strain RS-1): aspS (A5UUR3)
- Roseobacter denitrificans (strain ATCC 33942 / OCh 114) (Erythrobacter sp. (strain OCh 114)) (Roseobacter denitrificans): aspS (Q16B16)
- Rubrobacter xylanophilus (strain DSM 9941 / JCM 11954 / NBRC 16129 / PRD-1): aspS (Q1AWB4)
- Ruegeria pomeroyi (strain ATCC 700808 / DSM 15171 / DSS-3) (Silicibacter pomeroyi): aspS (Q5LUX6)
- Ruegeria sp. (strain TM1040) (Silicibacter sp.): aspS (Q1GIZ8)
- Ruthia magnifica subsp. Calyptogena magnifica: aspS (A1AW56)
- Saccharolobus solfataricus (strain ATCC 35092 / DSM 1617 / JCM 11322 / P2) (Sulfolobus solfataricus): aspS (Q980V3)
- Saccharophagus degradans (strain 2-40 / ATCC 43961 / DSM 17024): aspS (Q21MA4)
- Saccharopolyspora erythraea (strain ATCC 11635 / DSM 40517 / JCM 4748 / NBRC 13426 / NCIMB 8594 / NRRL 2338): aspS (A4FBC3)
- Salinibacter ruber (strain DSM 13855 / M31): aspS (Q2S158)
- Salinispora arenicola (strain CNS-205): aspS (A8LXY1)
- Salinispora tropica (strain ATCC BAA-916 / DSM 44818 / JCM 13857 / NBRC 105044 / CNB-440): aspS (A4X5Y3)
- Sinorhizobium fredii (strain NBRC 101917 / NGR234): aspS (C3M9G8)
- Sinorhizobium medicae (strain WSM419) (Ensifer medicae): aspS (A6U7M8)
- Streptococcus mutans serotype c (strain ATCC 700610 / UA159): aspS1 (Q8DSG3)
- Sulfurihydrogenibium sp. (strain YO3AOP1): aspS (B2V713)
- Sulfurimonas denitrificans (strain ATCC 33889 / DSM 1251) (Thiomicrospira denitrificans (strain ATCC 33889 / DSM 1251)): aspS (Q30RL7)
- Sulfurisphaera tokodaii (strain DSM 16993 / JCM 10545 / NBRC 100140 / 7) (Sulfolobus tokodaii): aspS (Q976I3)
- Sulfurovum sp. (strain NBC37-1): aspS (A6QAE8)
- Symbiobacterium thermophilum (strain DSM 24528 / JCM 14929 / IAM 14863 / T): aspS (Q67LP0)
- Synechococcus elongatus (strain ATCC 33912 / PCC 7942 / FACHB-805) (Anacystis nidulans R2): aspS (Q31NM6)
- Synechococcus sp. (strain ATCC 27144 / PCC 6301 / SAUG 1402/1) (Anacystis nidulans): aspS (Q5N5I8)
- Synechococcus sp. (strain CC9605): aspS (Q3AGF9)
- Synechococcus sp. (strain CC9902): aspS (Q3AVS9)
- Synechococcus sp. (strain JA-2-3B'a(2-13)) (Cyanobacteria bacterium Yellowstone B-Prime): aspS (Q2JMA8)
- Synechococcus sp. (strain JA-3-3Ab) (Cyanobacteria bacterium Yellowstone A-Prime): aspS (Q2JTZ2)
- Synechococcus sp. (strain RCC307): aspS (A5GWT2)
- Synechococcus sp. (strain WH7803): aspS (A5GPL9)
- Synechocystis sp. (strain ATCC 27184 / PCC 6803 / Kazusa): aspS (P73851)
- Syntrophomonas wolfei subsp. wolfei (strain DSM 2245B / Goettingen): aspS (Q0AYS1)
- Syntrophotalea carbinolica (strain DSM 2380 / NBRC 103641 / GraBd1) (Pelobacter carbinolicus): aspS (Q3A5R7)
- Syntrophus aciditrophicus (strain SB): aspS1 (Q2LPW5), aspS2 (Q2LTE0)
- Teredinibacter turnerae (strain ATCC 39867 / T7901): aspS (C5BPP4)
- Thermoanaerobacter pseudethanolicus (strain ATCC 33223 / 39E) (Clostridium thermohydrosulfuricum): aspS (B0K978)
- Thermoanaerobacter sp. (strain X514): aspS (B0K0N5)
- Thermobifida fusca (strain YX): aspS (Q47N50)
- Thermodesulfovibrio yellowstonii (strain ATCC 51303 / DSM 11347 / YP87): aspS (B5YJP5)
- Thermosynechococcus vestitus (strain NIES-2133 / IAM M-273 / BP-1): aspS (Q8DJS8)
- Thermotoga maritima (strain ATCC 43589 / DSM 3109 / JCM 10099 / NBRC 100826 / MSB8): aspS (Q9X1F4)
- Thermotoga neapolitana (strain ATCC 49049 / DSM 4359 / NBRC 107923 / NS-E): aspS (B9K8E5)
- Thermotoga sp. (strain RQ2): aspS (B1LBH9)
- Thermus thermophilus (strain ATCC 27634 / DSM 579 / HB8): aspS2 (Q5SIC2)
- Thioalkalivibrio sulfidiphilus (strain HL-EbGR7): aspS (B8GUK0)
- Thiobacillus denitrificans (strain ATCC 25259 / T1): aspS (Q3SLL2)
- Treponema denticola (strain ATCC 35405 / DSM 14222 / CIP 103919 / JCM 8153 / KCTC 15104): aspS (Q73MC2)
- Treponema pallidum (strain DSM 117211 / Nichols): aspS (O83950)
- Treponema pallidum subsp. pallidum (strain SS14): aspS (B2S4M2)
- Trichodesmium erythraeum (strain IMS101): aspS (Q112K0)
- Trichormus variabilis (strain ATCC 29413 / PCC 7937) (Anabaena variabilis): aspS (Q3MGL3)
- Variovorax paradoxus (strain S110): aspS (C5CWX8)
- Verminephrobacter eiseniae (strain EF01-2): aspS (A1WHI6)
- Wolbachia pipientis subsp. Culex pipiens (strain wPip): aspS (B3CPJ5)
- Wolbachia pipientis wMel: aspS (Q73HX6)
- Wolbachia sp. subsp. Brugia malayi (strain TRS): aspS (Q5GTS0)
- Wolbachia sp. subsp. Drosophila simulans (strain wRi): aspS (C0R2K4)
- Wolinella succinogenes (strain ATCC 29543 / DSM 1740 / CCUG 13145 / JCM 31913 / LMG 7466 / NCTC 11488 / FDC 602W) (Vibrio succinogenes): aspS (Q7M8A6)
- Xanthobacter versatilis: aspS (A7IK27)
- Zymomonas mobilis subsp. mobilis (strain ATCC 31821 / ZM4 / CP4): aspS (Q5NPM1)

This is EC 6.1.1.23, aspartate--tRNA(Asn) ligase.
Other names: nondiscriminating aspartyl-tRNA synthetase
Class: Ligases (EC 6.-.-.-) > Forming carbon-oxygen bonds (EC 6.1.-.-) > Ligases forming aminoacyl-tRNA and related compounds (EC 6.1.1.-)
Comments:
- When this enzyme acts on tRNA(Asp), it catalyzes the same reaction as EC 6.1.1.12.
- It has, however, diminished discrimination, so that it can also form aspartyl-tRNA(Asn).
- This relaxation of specificity has been found to result from the absence of a loop in the tRNA that specifically recognizes the third position of the anticodon.
- This accounts for the ability of this enzyme in, for example, Thermus thermophilus, to recognize both tRNA(Asp) (GUC anticodon) and tRNA(Asn) (GUU anticodon).
- The aspartate-tRNA(Asn) is not used in protein synthesis until it is converted by EC 6.3.5.6 into asparaginyl-tRNA(Asn).
